MNXR129840: reaction in the MetaNetX namespace

Reaction: L-leucine + L-tyrosine = Tyr-Leu + H2O
Mass and charge balanced.
Compounds:
- L-leucine (MNXM1106761; chebi:57427), C6H13NO2, charge 0, SMILES CC(C)C[C@H]([NH3+])C(=O)[O-]
- L-tyrosine (MNXM76; chebi:58315), C9H11NO3, charge 0, SMILES [NH3+][C@@H](CC1=CC=C(O)C=C1)C(=O)[O-]
- Tyr-Leu (MNXM728481; sabiorkM:25530), C15H22N2O4, charge 0, SMILES CC(C)CC(N=C(O)C(N)CC1=CC=C(O)C=C1)C(=O)O
- H2O (WATER; mnx:WATER), H2O, charge 0, SMILES [H]O[H]
EC numbers: 3.4.13

The same reaction in each source database:
- SABIO-RK 10571: H2O + Tyr-Leu = Tyrosine + Leucine
